MNXR119173: protein-N(pi)-phosphohistidine--D-fructose phosphotransferase

Reaction: beta-D-fructose 1-phosphate (MNXM1104787) [side 1] + an [HPr]-L-histidine (MNXM162244) [side 1] = D-fructose (MNXM1363862) [side 2] + an [HPr protein]-Npi-phospho-L-histidine (MNXM162243) [side 1]
Mass and charge balanced. Transport between compartments.
Compounds:
- beta-D-fructose 1-phosphate (MNXM1104787; chebi:138881), C6H11O9P, charge -2, SMILES O=P([O-])([O-])OC[C@@]1(O)O[C@H](CO)[C@@H](O)[C@@H]1O
- an [HPr]-L-histidine (MNXM162244; metacycM:Hpr-Histidine), C6H7N3O*2, charge 0, SMILES [*]N[C@@H](CC1=CNC=N1)C([*])=O
- D-fructose (MNXM1363862; chebi:37721), C6H12O6, charge 0, SMILES OC[C@H]1OC(O)(CO)[C@@H](O)[C@@H]1O
- an [HPr protein]-Npi-phospho-L-histidine (MNXM162243; metacycM:Hpr-pi-phospho-L-histidines), C6H6N3O4P*2, charge -2, SMILES [*]N[C@@H](CC1=CN=CN1P(=O)([O-])[O-])C([*])=O
EC numbers: 2.7.1.202 (protein-N(pi)-phosphohistidine--D-fructose phosphotransferase)

The same reaction in each source database:
- MetaCyc RXN-15151: an [HPr protein]-Npi-phospho-L-histidine [inside] + D-fructofuranose [outside] => D-fructofuranose 1-phosphate [inside] + an [HPr]-L-histidine [inside]
